Organism: Mus musculus
Assembly: Heterodimer

Components:
- Per2 (Period circadian protein homolog 2, UniProt O54943), 1 copy
- Cry2 (Cryptochrome-2, UniProt Q9R194), 1 copy

Evidence: physical interaction evidence used in manual assertion (ECO:0000353); intact:EBI-4408901
References: PMID 20840750, PMID 23887727

Complex: Cry2-Per2 complex
Complex Portal accession: CPX-3210

Gradually accumulates in the nucleus to negatively regulate CLOCK-BMAL (CPX-3225, CPX-3228) -dependent transactivation of genes in a delayed negative feedback mechanism which generates circadian rhythms. Phosphorylation of PER2 by CSNK1D/CSNK1E (Q9DC28/Q9JMK2) effects stability and nuclear localisation of the complex. Phosphorylation of CRY2 Ser-71 stimulates the direct binding of FBXL3 (Q8C4V4), targeting it for ubiquitin-mediated degradation.

Properties: May bind FAD and zinc (see CRY1-PER2 complex, CPX-3209).

Gene Ontology: Cry-Per complex (GO:1990512); circadian regulation of gene expression (GO:0032922); negative regulation of transcription, DNA-templated (GO:0045892); negative regulation of circadian rhythm (GO:0042754)